Zinc transporter SLC39A7 (gene SLC39A7, UniProt Q92504, HMDBP11940, locus 6p21.3); also called Histidine-rich membrane protein Ke4, Really interesting new gene 5 protein, Solute carrier family 39 member 7

Organism: Homo sapiens

Gene Ontology
Biological process: zinc ion transport; transmembrane transport
Cellular component: integral to membrane; endoplasmic reticulum membrane
Molecular function: metal ion transmembrane transporter activity